RHEA:51340: (4Z,7Z,10Z,13Z,16Z,19Z)-docosahexaenoate + O2 = 10-hydroperoxy-(4Z,7Z,11E,13Z,16Z,19Z)-docosahexaenoate

Left side:
- (4Z,7Z,10Z,13Z,16Z,19Z)-docosahexaenoate: CHEBI:77016; formula C22H31O2, charge -1; SMILES CC/C=C\C/C=C\C/C=C\C/C=C\C/C=C\C/C=C\CCC(=O)[O-]
- O2 [dioxygen]: CHEBI:15379; formula O2, charge 0; SMILES O=O
Right side:
- 10-hydroperoxy-(4Z,7Z,11E,13Z,16Z,19Z)-docosahexaenoate [(4Z,7Z,11E,13Z,16Z,19Z)-10-hydroperoxydocosahexaenoate]: CHEBI:134057; formula C22H31O4, charge -1; SMILES CC/C=C\C/C=C\C/C=C\C=C\C(C/C=C\C/C=C\CCC(=O)[O-])OO
Reaction SMILES (left to right): CC/C=C\C/C=C\C/C=C\C/C=C\C/C=C\C/C=C\CCC(=O)[O-].O=O>>CC/C=C\C/C=C\C/C=C\C=C\C(C/C=C\C/C=C\CCC(=O)[O-])OO
Status: approved, chemically balanced.

Enzymes curated in Swiss-Prot (1 proteins, 1 organisms):
- Plexaura homomalla (Black sea rod): Allene oxide synthase-lipoxygenase protein (O16025; physiological direction left-to-right; experimental; PMID:10559269)

Literature: PMID:10559269
